MNXR188503: Nucleoside-diphosphate kinase (ATP:CDP)

Reaction: CDP + ATP = CTP + ADP
Mass and charge balanced.
Compounds:
- CDP (MNXM1102191; chebi:58069), C9H12N3O11P2, charge -3, SMILES NC1=NC(=O)N([C@@H]2O[C@H](COP(=O)([O-])OP(=O)([O-])[O-])[C@@H](O)[C@H]2O)C=C1
- ATP (MNXM3; chebi:30616), C10H12N5O13P3, charge -4, SMILES NC1=NC=NC2=C1N=CN2[C@@H]1O[C@H](COP(=O)([O-])OP(=O)([O-])OP(=O)([O-])[O-])[C@@H](O)[C@H]1O
- CTP (MNXM1103718; chebi:37563), C9H12N3O14P3, charge -4, SMILES NC1=NC(=O)N([C@@H]2O[C@H](COP(=O)([O-])OP(=O)([O-])OP(=O)([O-])[O-])[C@@H](O)[C@H]2O)C=C1
- ADP (MNXM40333; chebi:456216), C10H12N5O10P2, charge -3, SMILES NC1=NC=NC2=C1N=CN2[C@@H]1O[C@H](COP(=O)([O-])OP(=O)([O-])[O-])[C@@H](O)[C@H]1O
EC numbers: 2.7.4.6 (nucleoside-diphosphate kinase)

The same reaction in each source database:
- BiGG NDPK3 (Nucleoside-diphosphate kinase (ATP:CDP)): ADP C10H12N5O10P2 + CTP C9H12N3O14P3 = ATP C10H12N5O13P3 + CDP C9H12N3O11P2
- BiGG NDPK3m (ATP:CDP phosphotransferase, mitochondria): ADP C10H12N5O10P2 + CTP C9H12N3O14P3 = ATP C10H12N5O13P3 + CDP C9H12N3O11P2
- BiGG NDPK3n (Nucleoside-diphosphate kinase (ATP:CDP),nuclear): ADP C10H12N5O10P2 + CTP C9H12N3O14P3 = ATP C10H12N5O13P3 + CDP C9H12N3O11P2
- KEGG R00570 (ATP:CDP phosphotransferase): ATP + CDP <=> ADP + CTP
- MetaCyc CDPKIN-RXN: ATP + CDP => ADP + CTP
- Rhea 25237: CDP + ATP = CTP + ADP
- ModelSEED rxn00409 (ATP:CDP phosphotransferase; R00570; cdp kinase; nucleoside-diphosphate kinase (ATP:CDP); nucleoside-diphosphatekinase-ATP-CDP): ATP + CDP = ADP + CTP
- ModelSEED rxn19276 (CDPKIN-RXN.n; ATP:CDP phosphotransferase; cdp kinase; nucleoside-diphosphate kinase (ATP:CDP); nucleoside-diphosphatekinase-ATP-CDP): ATP + CDP = ADP + CTP
- ModelSEED rxn27747 (CDPKIN-RXN.d; ATP:CDP phosphotransferase; cdp kinase; nucleoside-diphosphate kinase (ATP:CDP); nucleoside-diphosphatekinase-ATP-CDP): ATP + CDP = ADP + CTP
- ModelSEED rxn27748 (CDPKIN-RXN.m; ATP:CDP phosphotransferase; cdp kinase; nucleoside-diphosphate kinase (ATP:CDP); nucleoside-diphosphatekinase-ATP-CDP): ATP + CDP = ADP + CTP
- ModelSEED rxn32981 (ATP:CDP phosphotransferase; cdp kinase; nucleoside-diphosphate kinase (ATP:CDP); nucleoside-diphosphatekinase-ATP-CDP; rxn212_v): ATP + CDP = ADP + CTP
- VMH NDPK3: ATP + CDP => ADP + CTP
- VMH NDPK3m: ATP + CDP => ADP + CTP
- VMH NDPK3n: ATP + CDP => CTP + ADP
